alginate o-acetyltransferase AlgJ (algJ, PA3549)

Organism: Pseudomonas aeruginosa PAO1
Location: Periplasmic
General function: alginic acid acetylation, alginic acid acetylation, alginic acid biosynthetic process, response to stimulus